# speF regulon

Organism: Azorhizobium caulinodans ORS 571
Source: RegPrecise 3
Regulator type: RNA regulatory element
Size: 1 genes in 1 operons
Method: comparative genomics reconstruction; positions are relative to the first gene's start codon

Regulated operons:
Operon speF
  Element: TCCTGCCCAATTTCG... at -495 (score 144)
  speF (AZC_0333): Ornithine decarboxylase (EC 4.1.1.17) / Arginine decarboxylase (EC 4.1.1.19)

Biological process: Ornithine degradation
Regulator family: RF00518
Regulog: speF - Rhizobiales
